Pseudomonas aeruginosa UCBPP-PA14 (BioModels MODEL2106110001): Biosynthesis of steroids
Organism: Pseudomonas aeruginosa UCBPP-PA14
4 reactions and 4 genes.

1. 2-C-methyl-D-erythritol 4-phosphate cytidylyltransferase (rxn03907), EC 2.7.7.60
   CTP + 2-C-methyl-D-erythritol4-phosphate <=> PPi + 4--cytidine5-diphospho-2-C-methyl-D-erythritol  (cytosol)
   Genes: ispD [PA14_17340]

2. 4-(cytidine 5'-diphospho)-2-C-methyl-D-erythritol kinase (rxn03908), EC 2.7.1.148
   ATP + 4--cytidine5-diphospho-2-C-methyl-D-erythritol <=> ADP + 2-phospho-4--cytidine5-diphospho-2-C-methyl-D-erythritol  (cytosol)
   Genes: ipk [PA14_61750]

3. 2-C-methyl-D-erythritol 2,4-cyclodiphosphate synthase (rxn03910), EC 4.6.1.12
   2-phospho-4--cytidine5-diphospho-2-C-methyl-D-erythritol <=> CMP + 2-C-methyl-D-erythritol2-4-cyclodiphosphate  (cytosol)
   Genes: ispF [PA14_17420]

4. 1-deoxy-D-xylulose 5-phosphate synthase (rxn03909), EC 2.2.1.7
   Pyruvate + H+ + Glyceraldehyde3-phosphate => CO2 + 1-deoxy-D-xylulose5-phosphate  (cytosol)
   Genes: dxs [PA14_11550]

Genes: ispF, ispD, dxs, ipk